Reaction: D-Galactarate <-> H2O + 5-Dehydro-4-deoxy-D-glucarate (SABIO-RK)

Escherichia coli: galactarate dehydratase (EC 4.2.1.42), garD (P39829). Source: Evolution of enzymatic activities in the enolase superfamily: characterization of the (D)-glucarate/galactarate catabolic pathway in Escherichia coli (PMID 9772162).
  - D-Galactarate => H2O + 5-Dehydro-4-deoxy-D-glucarate; recombinant; pH 7.5, 22 °C; concentration(D-Galactarate) 0 to 0.01 M, kcat/Km(D-Galactarate) 2.7e+04 M^-1 s^-1, kcat 22 ± 0.7 s^-1, Km(D-Galactarate) 0.0008 ± 9e-06 M